ESL2 (SGD:S000001804)
Organism: Saccharomyces cerevisiae S288C
Type: Gene Ontology causal activity model

Annotated activities:
- ESL2 has no recorded biological process [no data found: GO_REF:0000015]
- ESL2 has no recorded molecular function [no data found: GO_REF:0000015]
Other statements:
- ESL2 (located in cytoplasm) [high throughput direct assay: PMID 14562095]
- ESL2 (located in nucleus) [high throughput direct assay: PMID 14562095]
- ESL2 (located in peroxisome) [direct assay: PMID 22375831]